A compound

Properties:
* Formula: C15H24O
* Exact mass: 220.1827
* Mol weight: 220.35

Reactions:
* (+)-exo-beta-Bergamotene + [Reduced NADPH---hemoprotein reductase] + Oxygen <=> this compound + [Oxidized NADPH---hemoprotein reductase] + H2O (R13118, EC 1.14.14.184)
* this compound + Oxygen <=> (3S)-3-[2-Methyl-3-(3-methylbut-2-en-1-yl)oxiran-2-yl]-4-methylidenecyclohexan-1-one + H2O (R13119, EC 1.14.14.184)

Name of this compound: (5R)-Hydroxy-(+)-exo-beta-bergamotene
KEGG compound C22627

Cross-references:
* PubChem: 497619986
